MNXR172835: reaction in the MetaNetX namespace

Reaction: Hydroperoxyhexadecatrienoic acid (MNXM1100184) = 7,10,13-hexadecatrienoic acid (MNXM1107231) + O2 (MNXM735438)
Not balanced or not checked.
Compounds:
- Hydroperoxyhexadecatrienoic acid (MNXM1100184; sabiorkM:31074)
- 7,10,13-hexadecatrienoic acid (MNXM1107231; chebi:180365), C16H26O2, charge 0, SMILES CC/C=C/C/C=C/C/C=C/CCCCCC(=O)O
- O2 (MNXM735438; chebi:15379), O2, charge 0, SMILES O=O
EC numbers: 1.13.11

The same reaction in each source database:
- SABIO-RK 15051: O2 + 7,10,13-Hexadecatrienoic acid = Hydroperoxyhexadecatrienoic acid
